Sex determination within individual XY supporting cells depends on the level of Sox9 expression.A
Sex and the Circuitry: Progress Toward a Systems-Level Understanding of Vertebrate Sex Determination. Steven C Munger, et al. Wiley Interdiscip Rev Syst Biol Med. ;4(4):401-412. PMC5329888, F3

Sex determination within individual XY supporting cells depends on the level of Sox9 expression.A. The complexity of Sox9 regulation points to its importance as the conserved regulatory hub of the male differentiation pathway. Sox9 is expressed at basal levels early in both XY and XX gonads. 1) A pulse of Sry expression activates the initial upregulation of Sox9 in XY somatic supporting cell precursors. Sox9 may or may not be involved in extinguishing Sry expression. 2) Following the initial activation by SRY, SOX9 is able to bind its own promoter with higher affinity than SRY and act in an autoregulatory feedforward loop. 3) Intercellular Prostaglandin D2 (PGD2) and FGF9 signaling pathways act as independent feedforward loops to amplify Sox9 expression downstream of Sry-mediated activation. 4) Many other genes are likely to directly or indirectly regulate Sox9 expression or function, including unidentified genes underlying expression QTLs on mouse Chromosomes 1, 5, 6, and 11. 5) Multiple genes associated with the female differentiation pathway, including Wnt4/Rspo1/β-catenin, Foxl2 (forkhead box L2), and the estrogen receptors ERα and ERβ, are likely to repress Sox9 expression to canalize the female pathway. It is important to note that one or more of the genes underlying the Sox9 eQTLs could influence Sox9 expression indirectly by activating or repressing female pathway genes.B. Within individual gonad supporting cells, sexual fate is likely to be a binary decision. The intracellular concentration of SOX9 most likely must reach a critical threshold (denoted by a red dotted line) relative to the underlying setpoint of the network before E11.5 to impose a male-specific state on the transcription network. Cells that fail to express SOX9 above this threshold adopt the alternative female-specific network state.

Possible Homo sapiens genes, matched automatically to the figure's text: SRY, RSPO1, CTNNB1, SOX9, FGF9
